Curated lipid reactions of one Mus musculus enzyme (SwissLipids):

1. ATP + CoA + (5Z,8Z,11Z,14Z)-eicosatetraenoate => (5Z,8Z,11Z,14Z)-eicosatetraenoyl-CoA + AMP + diphosphate (RHEA:19714)
2. ATP + tetracosanoate + CoA => diphosphate + AMP + tetracosanoyl-CoA (RHEA:33640)
3. ATP + (9Z)-octadecenoate + CoA => (9Z)-octadecenoyl-CoA + diphosphate + AMP (RHEA:33608)

This is Slc27a6 (Long-chain fatty acid transport protein 6, E9Q9W4), Mus musculus.